Pathway: N-glycan metabolism
Organism: Dictyostelium discoideum (Social amoeba)

Class: Glycan metabolism

Member: Neutral alpha-glucosidase AB, gene modA, UniProt Q94502, EC 3.2.1.207
  N(4)-(alpha-D-Glc-(1->3)-alpha-D-Man-(1->2)-alpha-D-Man-(1->2)-alpha-D-Man-(1->3)-[alpha-D-Man-(1->2)-alpha-D-Man-(1->3)-[alpha-D-Man-(1->2)-alpha-D-Man-(1->6)]-alpha-D-Man-(1->6)]-beta-D-Man-(1->4)-beta-D-GlcNAc-(1->4)-beta-D-GlcNAc)-L-asparaginyl-[protein] + H2O = N(4)-(alpha-D-Man-(1->2)-alpha-D-Man-(1->2)-alpha-D-Man-(1->3)-[alpha-D-Man-(1->2)-alpha-D-Man-(1->3)-[alpha-D-Man-(1->2)-alpha-D-Man-(1->6)]-alpha-D-Man-(1->6)]-beta-D-Man-(1->4)-beta-D-GlcNAc-(1->4)-beta-D-GlcNAc)-L-asparaginyl-[protein] (N-glucan mannose isomer 9A1,2,3B1,2,3) + beta-D-glucose [RHEA:56000]
  N(4)-(alpha-D-Glc-(1->3)-alpha-D-Glc-(1->3)-alpha-D-Man-(1->2)-alpha-D-Man-(1->2)-alpha-D-Man-(1->3)-[alpha-D-Man-(1->2)-alpha-D-Man-(1->3)-[alpha-D-Man-(1->2)-alpha-D-Man-(1->6)]-alpha-D-Man-(1->6)]-beta-D-Man-(1->4)-beta-D-GlcNAc-(1->4)-beta-D-GlcNAc)-L-asparaginyl-[protein] + H2O = N(4)-(alpha-D-Glc-(1->3)-alpha-D-Man-(1->2)-alpha-D-Man-(1->2)-alpha-D-Man-(1->3)-[alpha-D-Man-(1->2)-alpha-D-Man-(1->3)-[alpha-D-Man-(1->2)-alpha-D-Man-(1->6)]-alpha-D-Man-(1->6)]-beta-D-Man-(1->4)-beta-D-GlcNAc-(1->4)-beta-D-GlcNAc)-L-asparaginyl-[protein] + beta-D-glucose [RHEA:55996]
  Location: Endoplasmic reticulum. Golgi apparatus
